Organism: Homo sapiens
Source: CollecTRI2
Regulator class: candidate transcription cofactor
Content: signed links from curated resources and from text mining of abstracts (ExTRI2); counts in brackets are statements of an increase or a decrease

Activated targets (8):
- PMAIP1 (phorbol-12-myristate-13-acetate-induced protein 1): ExTRI2; PMID 23166866
- ELL (elongation factor for RNA polymerase II): ExTRI2; PMID 16006523
- VASH1 (vasohibin 1): ExTRI2; PMID 37426316
- PPARA (peroxisome proliferator activated receptor alpha): ExTRI2; PMID 34257694
- VHL (von Hippel-Lindau tumor suppressor): ExTRI2 (3 up, 0 down); PMID 32878637, 21638067, 19258512
- BBC3 (BCL2 binding component 3): ExTRI2; PMID 23166866
- ELL2 (elongation factor for RNA polymerase II 2): ExTRI2; PMID 32087315, 30009504
- BAX (BCL2 associated X, apoptosis regulator): ExTRI2; PMID 26328919

Repressed targets (10):
- STAT3 (signal transducer and activator of transcription 3): ExTRI2 (1 up, 1 down); PMID 29518696
- FOXA1 (forkhead box A1): ExTRI2; PMID 25808853
- GRB2 (growth factor receptor bound protein 2): ExTRI2; PMID 23440596
- BRAF (B-Raf proto-oncogene, serine/threonine kinase): ExTRI2; PMID 23440596
- HIF1A (hypoxia inducible factor 1 subunit alpha): ExTRI2 (1 up, 4 down); PMID 19258512, 21638067, 27259264, 24421387, 32878637, 20166137
- THBS1 (thrombospondin 1): ExTRI2 (1 up, 1 down); PMID 19826414
- SMAD3 (SMAD family member 3): ExTRI2; PMID 26370086
- CASP3 (caspase 3): ExTRI2 (0 up, 2 down); PMID 29257273, 23166866
- BCL2 (BCL2 apoptosis regulator): ExTRI2; PMID 26328919
- WNT4 (Wnt family member 4): NTNU Curated; PMID 20161747

Targets with no sign in the literature, given a positive sign by the database's default rules (3):
- POLR2F (RNA polymerase II, I and III subunit F): ExTRI2; PMID 23440596
- XRCC5 (X-ray repair cross complementing 5): ExTRI2; PMID 27721405
- XRCC6 (X-ray repair cross complementing 6): ExTRI2; PMID 27721405

Regulator: EAF2 (ELL associated factor 2)
